Organism: Leifsonia xyli subsp. xyli (strain CTCB07)

Sub-pathway: 7,8-dihydroneopterin triphosphate from GTP
Step 1 of 1: GTP cyclohydrolase 1, gene folE (Lxx21490), UniProt Q6ACQ1, EC 3.5.4.16
  GTP + H2O = 7,8-dihydroneopterin 3'-triphosphate + formate + H(+) [RHEA:17473]
  Evidence for the pathway: by sequence model

Pathway: 7,8-dihydroneopterin triphosphate biosynthesis (cofactor biosynthesis) in Leifsonia xyli subsp. xyli (strain CTCB07).
